Apol6, apolipoprotein L 6 (Mus musculus)

Lipid-related gene in the LIPID MAPS Proteome Database (LMP001712). Gene ID 71939. UniProt Q9D6L7, Q3UN08.

Synonyms: 2310076O14Rik
Map Location: 15 15 E1
GO function: lipid binding (IEA)
GO process: lipid transport (IEA); lipoprotein metabolic process (IEA)
GO component: extracellular region (IEA)
Domains: Apolipoprotein L